Pathway: gluconeogenesis
Organism: Leuconostoc citreum (strain KM20)

Class: Carbohydrate biosynthesis

Member: Glucose-6-phosphate isomerase, gene pgi (LCK_00259), UniProt B1MX40, EC 5.3.1.9
  alpha-D-glucose 6-phosphate = beta-D-fructose 6-phosphate [RHEA:11816]
  Location: Cytoplasm
  Function: Catalyzes the reversible isomerization of glucose-6-phosphate to fructose-6-phosphate.
  Evidence for the pathway: by sequence model
